azamethiphos
Musca domestica, Comparative Toxicogenomics Database, MeSH C072763

Interactions in context:
- ACHE protein mutant form results in decreased susceptibility to azamethiphos (PMID 11563981)
- ACHE protein mutant form results in increased susceptibility to azamethiphos (PMID 11563981)
